Organism: Bacillus subtilis (strain 168)

Member: Purine nucleoside phosphorylase 1, gene punA (BSU23490), UniProt P46354, EC 2.4.2.1
  a purine 2'-deoxy-D-ribonucleoside + phosphate = a purine nucleobase + 2-deoxy-alpha-D-ribose 1-phosphate [RHEA:36431]

Pathway: purine nucleoside salvage (purine metabolism) in Bacillus subtilis (strain 168).
